Mbip (MGI:MGI:1918320)
Organism: Mus musculus
Type: Gene Ontology causal activity model

Annotated activities:
- Mbip has protein binding; input Wdr5 [physical interaction: PMID 19103755]
- Mbip has protein binding; input Kat2a [physical interaction: PMID 19103755]
Other statements:
- Mbip (located in nucleus) [direct assay: PMID 19103755]
- Mbip (part of ATAC complex) [direct assay: PMID 20508642]